CellML model, repository NSR-Physiome/JSim: A systems biology pipeline for biochemical networks, and its application to yeast glycolysis

This CellML model runs in OpenCell and COR to reproduce the results of the original model. The CellML translation was based on the original SBML code supplied by the model authors. The units have been checked and they are consistent.
ABSTRACT:
The original paper reference is cited below:
A systems biology pipeline for biochemical networks, and its application to yeast glycolysis, Naglis Malys, Hanan Messiha, Kathleen Carroll, Warwick Dunn, Farid Khan, Neil W. Hayes, Pinar Pir, Evangelos Simeonidis, Kieran Smallbone, Irena Spasic, Neil Swainston, Daniel Jameson, Alice Villeger, Dieter Weichart, Cate Winder, Jill Wishart, David S. Broomhead, Simon J. Gaskell, Douglas B. Kell, John E.G. McCarthy, Stephen G. Oliver, Norman Paton, Hans V. Westerhoff and Pedro Mendes, 2010,

Component parameters
  values: cell_volume = 2.155e-14 litre, Kacald_adh = 1.11 mM, Kadp_hxk = 0.23 mM, Katp_pyk = 1.5 mM, Kbpg_tdh = 0.909 mM, kcat_adh = 112.3 per second, Keq_adh = 6.9e-05, Keq_gpm = 0.19, Keq_hxk = 2000, Keq_tdh = 0.005334, Ketoh_adh = 17 mM, Kg6p_hxk = 30 mM, Kiacald_adh = 1.1 mM, Kietoh_adh = 90 mM, Kinad_adh = 0.92 mM, Kinadh_adh = 0.031 mM, Knad_adh = 0.17 mM, Knad_tdh = 0.09 mM, Knadh_adh = 0.11 mM, Knadh_tdh = 0.06 mM, Kp2g_gpm = 0.08 mM, N_A = 6.02214e+20 per mmol, percentage_cell_wall = 21.8, percentage_cytoplasm = 47.5
Component cytoplasm
  values: c_1 = 1.02363e-14 litre, x_01 = 0.329796 mM, x_02 = 0.005534 mM, x_03 = 0.1781 mM, x_04 = 1.13879 mM, x_05 = 0.655861 mM, x_06 = 4.39458 mM, x_08 = 2.04561 mM, x_09 = 0.02 mM, x_10 = 0.114999 mM, x_11 = 2.72856 mM, x_12 = 0.484555 mM, x_13 = 0.0475471 mM, x_14 = 1.07277 mM, x_15 = 108.38 mM, x_16 = 0.0810783 mM, x_17 = 36.3214 mM, x_18 = 0.133833 mM, x_21 = 1.503 mM, x_22 = 0.08671 mM, x_23 = 1 mM, x_24 = 0.223866 mM, x_25 = 1.60421 mM, x_29 = 0.985982 mM, x_30 = 0 mM, x_31 = 0.050094 mM, x_32 = 0.0202128 mM, x_33 = 0.456978 mM, x_36 = 0.535655 mM, x_45 = 0.0100269 mM, x_46 = 0.0228246 mM, x_47 = 0.0144539 mM, x_48 = 0.00569884 mM, x_49 = 2.59716 mM, x_50 = 0.0276101 mM, x_51 = 0.768281 mM, x_55 = 1.10327 mM, x_57 = 0.1113 mM, x_60 = 0.223217 mM, x_62 = 0.966353 mM, x_63 = 0.537277 mM, x_64 = 0.770065 mM, x_66 = 0 mM, x_68 = 0.0276101 mM, x_69 = 0 mM, x_72 = 0.079456 mM, x_74 = 0.00440755 mM, x_77 = 0.0276101 mM
  d(x_01)/dtime = (r_24 - r_25) / c_1
  d(x_02)/dtime = (r_14 + r_15 + r_16 - r_24) / c_1
  d(x_03)/dtime = (r_05 + r_26 + r_27 + r_28 - r_02 - r_03 - r_04) / c_1
  d(x_04)/dtime = (2 * r_01 + r_06 + r_19 + r_20 + r_21 + r_23 - r_24 - r_29 - r_30) / c_1
  d(x_05)/dtime = (-r_01) / c_1
  d(x_06)/dtime = (r_24 + r_29 + r_30 - r_01 - r_06 - r_19 - r_20 - r_21 - r_23) / c_1
  d(x_08)/dtime = (r_23 - r_11) / c_1
  d(x_09)/dtime = 0
  d(x_10)/dtime = (r_13 - r_23) / c_1
  d(x_11)/dtime = (r_12 - r_19 - r_20 - r_21) / c_1
  d(x_12)/dtime = (r_19 + r_20 + r_21 - r_13) / c_1
  d(x_13)/dtime = (r_25 - r_08 - r_09) / c_1
  d(x_14)/dtime = (r_11 - r_18 - r_31) / c_1
  d(x_15)/dtime = (r_02 + r_03 + r_04 - r_05 - r_10) / c_1
  d(x_16)/dtime = (r_11 + r_31 - r_14 - r_15 - r_16) / c_1
  d(x_17)/dtime = 0
  d(x_18)/dtime = (r_18 - r_17) / c_1
  d(x_21)/dtime = (r_02 + r_03 + r_04 + r_18 + r_22 - r_05 - r_14 - r_15 - r_16) / c_1
  d(x_22)/dtime = (r_05 + r_14 + r_15 + r_16 - r_02 - r_03 - r_04 - r_18 - r_22) / c_1
  d(x_23)/dtime = 0
  d(x_24)/dtime = (r_08 + r_09 - r_29 - r_30) / c_1
  d(x_25)/dtime = (r_29 + r_30 - r_07 - r_26 - r_27 - r_28) / c_1
  d(x_29)/dtime = 0
  d(x_30)/dtime = 0
  d(x_31)/dtime = 0
  d(x_32)/dtime = 0
  d(x_33)/dtime = 0
  d(x_36)/dtime = 0
  d(x_45)/dtime = 0
  d(x_46)/dtime = 0
  d(x_47)/dtime = 0
  d(x_48)/dtime = 0
  d(x_49)/dtime = 0
  d(x_50)/dtime = 0
  d(x_51)/dtime = 0
  d(x_55)/dtime = 0
  d(x_57)/dtime = 0
  d(x_60)/dtime = 0
  d(x_62)/dtime = 0
  d(x_63)/dtime = 0
  d(x_64)/dtime = 0
  d(x_66)/dtime = 0
  d(x_68)/dtime = 0
  d(x_69)/dtime = 0
  d(x_72)/dtime = 0
  d(x_74)/dtime = 0
  d(x_77)/dtime = 0
Component extracellular
  values: size = 1 litre, x_26 = 51.11 mM
  d(x_26)/dtime = 0
Component plasma_membrane
  values: size = 4.6979e-15 litre
Component r_01
  values: k = 1.667 per mM per second, Keq = 0.45
  r_01 = c_1 * k * (x_06 * x_05 - x_04 * x_04 / Keq)
Component r_02
  r_02 = c_1 * (-x_47) * kcat_adh * (x_15 * x_21 / (Ketoh_adh * Kinad_adh) - x_03 * x_22 / (Ketoh_adh * Kinad_adh * Keq_adh)) / (1 + x_21 / Kinad_adh + x_15 * Knad_adh / (Kinad_adh * Ketoh_adh) + x_03 * Knadh_adh / (Kinadh_adh * Kacald_adh) + x_22 / Kinadh_adh + x_15 * x_21 / (Kinad_adh * Ketoh_adh) + x_21 * x_03 * Knadh_adh / (Kinad_adh * Kinadh_adh * Kacald_adh) + x_15 * x_22 * Knad_adh / (Kinad_adh * Kinadh_adh * Ketoh_adh) + x_03 * x_22 / (Kacald_adh * Kinadh_adh) + x_15 * x_21 * x_03 / (Kinad_adh * Kiacald_adh * Ketoh_adh) + x_15 * x_03 * x_22 / (Kietoh_adh * Kinadh_adh * Kacald_adh))
Component r_03
  r_03 = c_1 * (-x_30) * kcat_adh * (x_15 * x_21 / (Ketoh_adh * Kinad_adh) - x_03 * x_22 / (Ketoh_adh * Kinad_adh * Keq_adh)) / (1 + x_21 / Kinad_adh + x_15 * Knad_adh / (Kinad_adh * Ketoh_adh) + x_03 * Knadh_adh / (Kinadh_adh * Kacald_adh) + x_22 / Kinadh_adh + x_15 * x_21 / (Kinad_adh * Ketoh_adh) + x_21 * x_03 * Knadh_adh / (Kinad_adh * Kinadh_adh * Kacald_adh) + x_15 * x_22 * Knad_adh / (Kinad_adh * Kinadh_adh * Ketoh_adh) + x_03 * x_22 / (Kacald_adh * Kinadh_adh) + x_15 * x_21 * x_03 / (Kinad_adh * Kiacald_adh * Ketoh_adh) + x_15 * x_03 * x_22 / (Kietoh_adh * Kinadh_adh * Kacald_adh))
Component r_04
  values: Kacald = 0.4622 mM
  r_04 = c_1 * (-x_72) * kcat_adh * (x_15 * x_21 / (Ketoh_adh * Kinad_adh) - x_03 * x_22 / (Ketoh_adh * Kinad_adh * Keq_adh)) / (1 + x_21 / Kinad_adh + x_15 * Knad_adh / (Kinad_adh * Ketoh_adh) + x_03 * Knadh_adh / (Kinadh_adh * Kacald) + x_22 / Kinadh_adh + x_15 * x_21 / (Kinad_adh * Ketoh_adh) + x_21 * x_03 * Knadh_adh / (Kinad_adh * Kinadh_adh * Kacald) + x_15 * x_22 * Knad_adh / (Kinad_adh * Kinadh_adh * Ketoh_adh) + x_03 * x_22 / (Kacald * Kinadh_adh) + x_15 * x_21 * x_03 / (Kinad_adh * Kiacald_adh * Ketoh_adh) + x_15 * x_03 * x_22 / (Kietoh_adh * Kinadh_adh * Kacald))
Component r_05
  r_05 = 0
Component r_06
  values: k = 0.4011 per second
  r_06 = c_1 * k * x_06
Component r_07
  values: k = 0.319 per second
  r_07 = c_1 * k * x_25
Component r_08
  r_08 = 0
Component r_09
  values: kcat = 26.5 per second, Kp2g = 0.066 mM, Keq = 6.7, Kpep = 0.5 mM
  r_09 = c_1 * x_51 * kcat * (x_13 / Kp2g - x_24 / (Kp2g * Keq)) / (1 + x_13 / Kp2g + x_24 / Kpep)
Component r_10
  values: k = 0.01384 per second
  r_10 = c_1 * k * x_15
Component r_11
  values: kcat = 4.139 per second, Kf16bp = 0.4507 mM, Kdhap = 2 mM, Kgap = 2.4 mM, Kigap = 10 mM, Keq = 0.069 mM
  r_11 = c_1 * x_62 * kcat * (x_08 / Kf16bp - x_14 * x_16 / (Kf16bp * Keq)) / (1 + x_08 / Kf16bp + x_14 / Kdhap + x_16 / Kgap + x_08 * x_16 / (Kf16bp * Kigap) + x_14 * x_16 / (Kdhap * Kgap))
Component r_12
  values: Vmax = 3.774 mM per second, Kglc = 1.192 mM, Ki = 0.91
  r_12 = c_1 * Vmax * (x_26 - x_11) / Kglc / (1 + x_26 / Kglc + x_11 / Kglc + Ki * x_26 / Kglc * x_11 / Kglc)
Component r_13
  values: kcat = 487.4 per second, Kg6p = 1.03 mM, Kf6p = 0.307 mM, Keq = 0.29
  r_13 = c_1 * x_31 * kcat * (x_12 / Kg6p - x_10 / (Kg6p * Keq)) / (1 + x_12 / Kg6p + x_10 / Kf6p)
Component r_14
  values: kcat = 19.12 per second, Kgap = 0.495 mM
  r_14 = c_1 * x_57 * kcat * (x_16 * x_21 / (Kgap * Knad_tdh) - x_02 * x_22 / (Kgap * Knad_tdh * Keq_tdh)) / ((1 + x_16 / Kgap + x_02 / Kbpg_tdh) * (1 + x_21 / Knad_tdh + x_22 / Knadh_tdh))
Component r_15
  values: kcat = 18.16 per second, Kgap = 0.423 mM, Kbpg = 0.909 mM
  r_15 = c_1 * x_49 * kcat * (x_16 * x_21 / (Kgap * Knad_tdh) - x_02 * x_22 / (Kgap * Knad_tdh * Keq_tdh)) / ((1 + x_16 / Kgap + x_02 / Kbpg) * (1 + x_21 / Knad_tdh + x_22 / Knadh_tdh))
Component r_16
  values: kcat = 15.58 per second, Kgap = 0.21 mM
  r_16 = c_1 * x_60 * kcat * (x_16 * x_21 / (Kgap * Knad_tdh) - x_02 * x_22 / (Kgap * Knad_tdh * Keq_tdh)) / ((1 + x_16 / Kgap + x_02 / Kbpg_tdh) * (1 + x_21 / Knad_tdh + x_22 / Knadh_tdh))
Component r_17
  values: Vmax = 13.54 mM per second, Kg3p = 3.5 mM, Kphi = 1 mM
  r_17 = c_1 * Vmax * x_18 / Kg3p / ((1 + x_18 / Kg3p) * (1 + x_23 / Kphi))
Component r_18
  values: Vmax = 5.282 mM per second, Knadh = 0.023 mM, Kdhap = 0.54 mM, Knad = 0.93 mM, Kg3p = 1.2 mM, Kf16bp = 4.8 mM, Katp = 0.73 mM, Kadp = 2 mM, Keq = 10000
  r_18 = c_1 * Vmax / (Knadh * Kdhap) * (x_22 * x_14 - x_21 * x_18 / Keq) / ((1 + x_08 / Kf16bp + x_06 / Katp + x_04 / Kadp) * (1 + x_22 / Knadh + x_21 / Knad) * (1 + x_14 / Kdhap + x_18 / Kg3p))
Component r_19
  values: kcat = 10.2 per second, Kglc = 0.15 mM, Katp = 0.293 mM
  r_19 = c_1 * x_45 * kcat * (x_11 * x_06 / (Kglc * Katp) - x_12 * x_04 / (Kglc * Katp * Keq_hxk)) / ((1 + x_11 / Kglc + x_12 / Kg6p_hxk) * (1 + x_06 / Katp + x_04 / Kadp_hxk))
Component r_20
  values: kcat = 0.0721 per second, Kglc = 0.0106 mM, Katp = 0.865 mM
  r_20 = c_1 * x_32 * kcat * (x_11 * x_06 / (Kglc * Katp) - x_12 * x_04 / (Kglc * Katp * Keq_hxk)) / ((1 + x_11 / Kglc + x_12 / Kg6p_hxk) * (1 + x_06 / Katp + x_04 / Kadp_hxk))
Component r_21
  values: kcat = 63.1 per second, Kglc = 0.2 mM, Katp = 0.195 mM
  r_21 = c_1 * x_46 * kcat * (x_11 * x_06 / (Kglc * Katp) - x_12 * x_04 / (Kglc * Katp * Keq_hxk)) / ((1 + x_11 / Kglc + x_12 / Kg6p_hxk) * (1 + x_06 / Katp + x_04 / Kadp_hxk))
Component r_22
  values: k = 3.025 per second
  r_22 = c_1 * k * x_22
Component r_23
  values: kcat = 117 per second, gR = 5.12, Kf6p = 0.438 mM, Katp = 0.008 mM, L0 = 0.66, Ciatp = 100, Kiatp = 0.65 mM, Camp = 0.0845, Kamp = 0.0995 mM, Cf26 = 0.0174, Kf26 = 6.824e-05 mM, Cf16 = 0.397, Kf16 = 0.111 mM, Catp = 3
  r_23 = c_1 * x_77 * kcat * gR * x_10 / Kf6p * x_06 / Katp * (1 + x_10 / Kf6p + x_06 / Katp + gR * x_10 / Kf6p * x_06 / Katp) / ((1 + x_10 / Kf6p + x_06 / Katp + gR * x_10 / Kf6p * x_06 / Katp)^2 + L0 * ((1 + Ciatp * x_06 / Kiatp) / (1 + x_06 / Kiatp))^2 * ((1 + Camp * x_05 / Kamp) / (1 + x_05 / Kamp))^2 * ((1 + Cf26 * x_09 / Kf26 + Cf16 * x_08 / Kf16) / (1 + x_09 / Kf26 + x_08 / Kf16))^2 * (1 + Catp * x_06 / Katp)^2)
Component r_24
  values: kcat = 58.85 per second, Kbpg = 0.003 mM, Kadp = 1.99 mM, Kp3g = 4.58 mM, Katp = 3.536 mM, Keq = 3200, nHadp = 2
  r_24 = c_1 * x_33 * kcat * (x_04 / Kadp)^(nHadp - 1) * (x_02 * x_04 / (Kbpg * Kadp) - x_01 * x_06 / (Kbpg * Kadp * Keq)) / ((1 + x_02 / Kbpg + x_01 / Kp3g) * (1 + (x_04 / Kadp)^nHadp + x_06 / Katp))
Component r_25
  values: kcat = 66.61 per second, Kp3g = 0.681 mM
  r_25 = c_1 * x_63 * kcat * (x_01 / Kp3g - x_13 / (Kp3g * Keq_gpm)) / (1 + x_01 / Kp3g + x_13 / Kp2g_gpm)
Component r_26
  values: kcat = 1.776 per second, Kpyr = 11.44 mM
  r_26 = c_1 * x_66 * kcat * x_25 / Kpyr / (1 + x_25 / Kpyr)
Component r_27
  values: kcat = 12.07 per second, Kpyr = 8.331 mM
  r_27 = c_1 * x_64 * kcat * x_25 / Kpyr / (1 + x_25 / Kpyr)
Component r_28
  r_28 = 0
Component r_29
  r_29 = 0
Component r_30
  values: kcat = 20.13 per second, Kpep = 0.281 mM, Kadp = 0.243 mM, Keq_pyk = 6500, Kpyr_pyk = 0.6517 mM
  r_30 = c_1 * x_29 * kcat * (x_24 * x_04 / (Kpep * Kadp) - x_25 * x_06 / (Kpep * Kadp * Keq_pyk)) / ((1 + x_24 / Kpep + x_25 / Kpyr_pyk) * (1 + x_04 / Kadp + x_06 / Katp_pyk))
Component r_31
  values: Keq = 0.0772, kcat = 556.7 per second, Kdhap = 6.454 mM, Kgap = 5.25 mM, Kigap = 35.1 mM
  r_31 = c_1 * x_36 * kcat / Kdhap * (x_14 - x_16 / Keq) / (1 + x_14 / Kdhap + x_16 / Kgap * (1 + (x_16 / Kigap)^4))